HLA-DQB2
Organism: Homo sapiens
Protein name: HLA class II histocompatibility antigen, DQ beta 2 chain

Ligands in cell-cell communication lists:
- PRL (Prolactin): listed by CellPhoneDB (via LIANA), NicheNet v1; predicted